Dpysl2 (dihydropyrimidinase-like 2)
Rattus norvegicus, PhosphoSitePlus regulatory sites

Protein type: Microtubule-binding; Motility/polarity/chemotaxis
UniProt: P47942

Modified sites with a known effect (7):
- Y32 phosphorylation: VNDDQSFyADIYMED | function: molecular association, regulation | protein binding: SCN9A (disrupted) | PMID 27940916
- K374 sumoylation: DKAVVTGkMDENQFV | domain Amidohydro_1 | function: sumoylation | process: endocytosis, induced | PMID 27940916
- T509 phosphorylation: PVCEVSVtPKTVTPA | function: molecular association, regulation | protein binding: CRMP-4 (disrupted); CRMP-1 (disrupted); ROCK2 (disrupted); SLC25A4 (disrupted) | PMID 18220421; 24036111
- T514 phosphorylation: SVTPKTVtPASSAKT | function: receptor recycling, inhibited; protein degradation; molecular association, regulation; intracellular localization; activity, inhibited | process: neural plasticity; cell motility, inhibited; cytoskeletal reorganization | protein binding: TUBA1A (disrupted); TUBA1B (disrupted); CRMP-4 (disrupted); endophilin A2 (disrupted); CRMP-1 (disrupted); ROCK2 (disrupted); SLC25A4 (disrupted) | PMID 15652488; 18220421; 24036111; 32848595; 33575839; 38176664
- S518 phosphorylation: KTVTPASsAKTSPAK | function: receptor recycling, inhibited; protein degradation; molecular association, regulation | process: neural plasticity | protein binding: TUBA1A (disrupted); endophilin A2 (disrupted); ROCK2 (disrupted) | PMID 24036111; 32848595
- S522 phosphorylation: PASSAKTsPAKQQAP | function: sumoylation; molecular association, regulation; intracellular localization | process: endocytosis, induced; cell growth, altered | protein binding: ROCK2 (disrupted) | PMID 15483118; 24036111; 27940916
- T555 phosphorylation: DNIPRRTtQRIVAPP | function: activity, inhibited | process: cell growth, inhibited | PMID 16595691; 26804001
